Caption: A possible pathway for the synthesis of vicinal bromoamines.
Paper: Regio- and Diastereoselective Vicinal Aminobromination of Electron Deficient Olefins via Phosphorus-Based GAP Protocol. Anis Ur Rahman, et al. Front Chem. 2021;9:742399. PMC8456122, F3
Pathway figure: Regio- and Diastereoselective Vicinal Aminobromination of Electron Deficient Olefins via Phosphorus-Based GAP Protocol
